Organism: Homo sapiens
Source: HGNC, mainclass

Members (13):
- ADGRL1, ADGRL2, ADGRL3, GLDN, MYOC, OLFM1, OLFM2, OLFM3, OLFM4, OLFML1, OLFML2A, OLFML2B, OLFML3

Category: Olfactomedin domain containing